TRZ1 (SGD:S000001787)
GO-CAM causal activity model. Organism: Saccharomyces cerevisiae S288C.

Annotated activities:
- TRZ1 has 3'-tRNA processing endoribonuclease activity [direct assay: PMID 24249226]
- TRZ1 acts in mitochondrial tRNA 3'-end processing [direct assay: PMID 24249226]
- TRZ1 acts in tRNA 3'-end processing [direct assay: PMID 24249226]
- TRZ1 has zinc ion binding [automatically integrated combinatorial: PMID 30358795]
Other statements:
- TRZ1 (located in cytoplasm) [high throughput direct assay: PMID 14562095]
- TRZ1 (located in mitochondrion) [direct assay: PMID 24249226]
- TRZ1 (located in nucleus) [high throughput direct assay: PMID 14562095]